ENMD-2076
Type: synthetic organic

Targets:
1. aurora kinase A [AURKA] (inhibitor, inhibition; pIC50 7.8; human; PMID 19320489)
2. fms related receptor tyrosine kinase 3 [FLT3] (inhibitor, inhibition; pIC50 8.5; human; PMID 19320489)
3. kinase insert domain receptor [KDR] (inhibitor, inhibition; pIC50 7.4; human; PMID 19320489)
4. platelet derived growth factor receptor alpha [PDGFRA] (inhibitor, inhibition; pIC50 7.2; human; PMID 19320489)
5. protein tyrosine kinase 2 [PTK2] (inhibitor, inhibition; pIC50 7.3; human; PMID 19320489)
6. SRC proto-oncogene, non-receptor tyrosine kinase [SRC] (inhibitor, inhibition; pIC50 7.7; human; PMID 19320489)